Type: synthetic organic

Targets:
GABAB1 [Gabbr1] (antagonist; pIC50 4.6-4.8; rat; PMID 9069281, 7650685)
GABAB receptor [Gabbr1|Gabbr2|Kctd8|Kctd12|Kctd16] (antagonist; pIC50 5.4; rat; PMID 12037141)
GABAB receptor [GABBR1|GABBR2|KCTD8|KCTD12|KCTD16] (antagonist; pKi 4.4; human; PMID 11082110)

Ligand: CGP35348